Tdrd1 (MGI:MGI:1933218)
GO-CAM causal activity model. Organism: Mus musculus.

Annotated activities:
- Tdrd1 has protein binding; input Tdrd7 [physical interaction: PMID 17141210]
Other statements:
- Tdrd1 (located in chromatoid body (part of germ line cell)) [direct assay: PMID 17141210]
- Tdrd1 (located in cytoplasm (part of germ line cell)) [direct assay: PMID 17141210]
- Tdrd1 (located in cytoplasm) [direct assay: PMID 14550528]
- Tdrd1 (part of ribonucleoprotein complex (part of testis)) [direct assay: PMID 17141210]